Text mining of the figure suggests these Homo sapiens genes: FAS, LPL, CD36, TG, SCD, ACLY, MTOR, HMGCR, LDLR, VLDLR

Caption: Therapeutic targets and anticancer drugs within the lipid metabolism pathway. The lipid metabolism-targeting therapies are shown as white boxes.
Paper: The Lipid Metabolic Landscape of Cancers and New Therapeutic Perspectives. Wenjun Wang, et al. Front Oncol. 2020;10:605154. PMC7753360, F2
Pathway figure: Therapeutic targets and anticancer drugs within the lipid metabolism pathway
